Causal activity model. Organism: Homo sapiens.

1. protein serine/threonine kinase activity, enabled by ATM [PMID 30952868]
   input: PELI1 [PMID 30952868]
   part of: DNA damage response [PMID 30952868]
   provides input for step 4 (PELI1 ubiquitin protein ligase activity) [PMID 30952868]
2. histone H2AXS139 kinase activity, enabled by ATM [GO_REF:0000024]
   part of: DNA damage response [PMID 17875758]
   provides input for step 3 (H2AX chromatin-protein adaptor activity) [GO_REF:0000024]
3. chromatin-protein adaptor activity, enabled by H2AX [PMID 30952868]
   input: PELI1 [PMID 30952868]
   occurs in: site of double-strand break [PMID 21270334]
   part of: protein localization to site of double-strand break [PMID 30952868]
   directly positively regulates (+) step 4 (PELI1 ubiquitin protein ligase activity) [PMID 30952868]
4. ubiquitin protein ligase activity, enabled by PELI1 [PMID 30952868]
   input: NBN [PMID 30952868]
   occurs in: site of double-strand break [PMID 30952868]
   part of: protein K63-linked ubiquitination (part of positive regulation of double-strand break repair via homologous recombination) [PMID 30952868]
   directly positively regulates (+) step 5 (NBN chromatin-protein adaptor activity) [PMID 30952868]
5. chromatin-protein adaptor activity, enabled by NBN [PMID 24534091]
   occurs in: site of double-strand break [PMID 24534091]
   part of: double-strand break repair via homologous recombination [PMID 30952868]

Gene products: ATM, H2AX, NBN, PELI1

Model: Ubiquitination of NBN by PELI1 promotes double-strand break repair via homologous recombination (Human).